Curated chemical-gene interactions, Comparative Toxicogenomics Database
Organism: Homo sapiens

The compound results in increased expression of mRNA:
- CCND1, HES1, HEY1, HEY2, NOTCH1 (PMID 19160421)
- CYP1A1, CYP1A2 (PMID 26204831)

The compound results in decreased expression of protein:
- FOXA2, HNF1A, HNF4A (PMID 32687838)
- CCNA2, CCND1 (PMID 21457722)
- BCL2 (PMID 36446982)

The compound results in increased expression of protein:
- BAX, TP53 (PMID 21457722)
- CYP1A1, CYP1A2 (PMID 26204831)

The compound results in decreased expression of mRNA:
- FOXA2, HNF1A, HNF4A (PMID 32687838)
- TFAM (PMID 36446982)

The compound results in increased activity of protein:
- AHR (PMID 26204831)
- NOTCH1 (PMID 19160421)
- PKM (PMID 25388478)

Interactions in context:
- the compound inhibits the reaction [oxophenylarsine results in decreased phosphorylation of AKT1 protein] (PMID 38865859)
- Niacinamide inhibits the reaction [the compound inhibits the reaction [oxophenylarsine results in decreased phosphorylation of AKT1 protein]] (PMID 38865859)
- the compound affects the reaction [Rotenone results in increased expression of BAX mRNA] (PMID 36446982)
- the compound inhibits the reaction [Rotenone results in increased expression of BAX protein] (PMID 36446982)
- the compound affects the reaction [Rotenone results in decreased expression of BCL2 mRNA] (PMID 36446982)
- the compound inhibits the reaction [Rotenone results in decreased expression of BCL2 protein] (PMID 36446982)
- the compound affects the reaction [Rotenone results in decreased activity of CASP3 protein] (PMID 36446982)
- the compound inhibits the reaction [oxophenylarsine results in increased cleavage of CASP3 protein] (PMID 38865859)
- N-(N-(3,5-difluorophenacetyl)alanyl)phenylglycine tert-butyl ester inhibits the reaction [the compound results in increased expression of CCND1 mRNA] (PMID 19160421)
- 3',4'-dimethoxyflavone inhibits the reaction [the compound results in increased expression of CYP1A1 mRNA] (PMID 26204831)
- 3',4'-dimethoxyflavone inhibits the reaction [the compound results in increased expression of CYP1A1 protein] (PMID 26204831)
- the compound inhibits the reaction [Tetrachlorodibenzodioxin results in increased expression of CYP1A1 mRNA] (PMID 18451504)
- 3',4'-dimethoxyflavone inhibits the reaction [the compound results in increased expression of CYP1A2 mRNA] (PMID 26204831)
- 3',4'-dimethoxyflavone inhibits the reaction [the compound results in increased expression of CYP1A2 protein] (PMID 26204831)
- the compound inhibits the reaction [EGF protein results in increased phosphorylation of EGFR protein] (PMID 25625231)
- the compound inhibits the reaction [EGF protein results in increased phosphorylation of ELK1 protein] (PMID 25625231)
- N-(N-(3,5-difluorophenacetyl)alanyl)phenylglycine tert-butyl ester inhibits the reaction [the compound results in increased expression of HES1 mRNA] (PMID 19160421)
- N-(N-(3,5-difluorophenacetyl)alanyl)phenylglycine tert-butyl ester inhibits the reaction [the compound results in increased expression of HEY1 mRNA] (PMID 19160421)
- N-(N-(3,5-difluorophenacetyl)alanyl)phenylglycine tert-butyl ester inhibits the reaction [the compound results in increased expression of HEY2 mRNA] (PMID 19160421)
- the compound inhibits the reaction [HNF4A protein binds to HNF1A promoter] (PMID 32687838)
- HNF1A protein promotes the reaction [the compound results in decreased secretion of Hepatitis B Surface Antigens] (PMID 32687838)
- HNF4A protein promotes the reaction [the compound results in decreased expression of HNF1A mRNA] (PMID 32687838)
- HNF4A protein promotes the reaction [the compound results in decreased expression of HNF1A protein] (PMID 32687838)
- HNF4A protein promotes the reaction [the compound results in decreased secretion of Hepatitis B Surface Antigens] (PMID 32687838)
- the compound inhibits the reaction [Rotenone results in increased expression of IL1B protein] (PMID 36446982)
- the compound inhibits the reaction [oxophenylarsine results in increased phosphorylation of MAPK8 protein] (PMID 38865859)
- Niacinamide inhibits the reaction [the compound inhibits the reaction [oxophenylarsine results in increased phosphorylation of MAPK8 protein]] (PMID 38865859)
- 2-(4-morpholinyl)-8-phenyl-4H-1-benzopyran-4-one inhibits the reaction [the compound inhibits the reaction [oxophenylarsine results in increased cleavage of PARP1 protein]] (PMID 38865859)
- the compound inhibits the reaction [oxophenylarsine results in increased cleavage of PARP1 protein] (PMID 38865859)
- Niacinamide inhibits the reaction [the compound inhibits the reaction [oxophenylarsine results in increased cleavage of PARP1 protein]] (PMID 38865859)
- the compound inhibits the reaction [oxophenylarsine results in decreased phosphorylation of PDK1 protein] (PMID 38865859)
- Niacinamide inhibits the reaction [the compound inhibits the reaction [oxophenylarsine results in decreased phosphorylation of PDK1 protein]] (PMID 38865859)
- the compound inhibits the reaction [oxophenylarsine results in increased phosphorylation of PRKCD protein] (PMID 38865859)
- the compound inhibits the reaction [oxophenylarsine results in decreased expression of SIRT3 protein] (PMID 38865859)
- Niacinamide inhibits the reaction [the compound inhibits the reaction [oxophenylarsine results in decreased expression of SIRT3 protein]] (PMID 38865859)
- the compound inhibits the reaction [oxophenylarsine results in decreased activity of SOD2 protein] (PMID 38865859)
- Niacinamide inhibits the reaction [the compound inhibits the reaction [oxophenylarsine results in decreased activity of SOD2 protein]] (PMID 38865859)
- the compound inhibits the reaction [Rotenone results in decreased expression of TFAM mRNA] (PMID 36446982)
- the compound inhibits the reaction [oxophenylarsine results in decreased expression of UHRF1 protein] (PMID 38865859)

Effects on cell and tissue processes:
- the compound affects the reaction [Rotenone results in increased apoptotic body], in THP-1 Cells (PMID 36446982)
- 2-(4-morpholinyl)-8-phenyl-4H-1-benzopyran-4-one inhibits the reaction [the compound inhibits the reaction [oxophenylarsine results in decreased cell population proliferation]], in HaCaT Cells (PMID 38865859)
- the compound inhibits the reaction [oxophenylarsine results in decreased cell population proliferation], in HaCaT Cells (PMID 38865859)
- the compound results in decreased cell population proliferation, in Urinary Bladder, Cell Line, Tumor (PMID 18025287)
- 2-(4-morpholinyl)-8-phenyl-4H-1-benzopyran-4-one inhibits the reaction [the compound inhibits the reaction [oxophenylarsine results in decreased cellular metabolic process]], in HaCaT Cells (PMID 38865859)
- the compound inhibits the reaction [oxophenylarsine results in decreased cellular metabolic process], in HaCaT Cells (PMID 38865859)
- the compound inhibits the reaction [Rotenone affects cellular metabolic process], in THP-1 Cells (PMID 36446982)
- Niacinamide inhibits the reaction [the compound inhibits the reaction [oxophenylarsine results in decreased cellular metabolic process]], in HaCaT Cells (PMID 38865859)
- the compound inhibits the reaction [[Rotenone results in increased DNA modification] which results in increased abundance of 8-Hydroxy-2'-Deoxyguanosine], in THP-1 Cells (PMID 36446982)
- the compound results in decreased DNA-templated viral transcription, in Hep G2 Cells (PMID 32687838)
- the compound results in increased negative regulation of viral genome replication, in Hep G2 Cells (PMID 32687838)
- HNF1A protein promotes the reaction [the compound results in increased negative regulation of viral genome replication], in Hep G2 Cells (PMID 32687838)
- HNF4A protein promotes the reaction [the compound results in increased negative regulation of viral genome replication], in Hep G2 Cells (PMID 32687838)
- the compound results in increased negative regulation of viral transcription, in Hep G2 Cells (PMID 32687838)
- the compound results in increased negative regulation of viral translation, in Hep G2 Cells (PMID 32687838)
- [the compound results in increased negative regulation of viral translation] which results in decreased secretion of Hepatitis B e Antigens, in Hep G2 Cells (PMID 32687838)
- [the compound results in increased negative regulation of viral translation] which results in decreased secretion of Hepatitis B Surface Antigens, in Hep G2 Cells (PMID 32687838)
- the compound results in increased positive regulation of alkaline phosphatase activity, in Dental Pulp, Cells, Cultured (PMID 24102669)
- the compound affects reactive oxygen species metabolic process, in THP-1 Cells (PMID 36446982)
- [the compound affects reactive oxygen species metabolic process] which results in increased abundance of Reactive Oxygen Species, in THP-1 Cells (PMID 36446982)
- the compound affects the reaction [[Rotenone affects reactive oxygen species metabolic process] which results in increased abundance of Reactive Oxygen Species], in THP-1 Cells (PMID 36446982)
- the compound inhibits the reaction [[oxophenylarsine results in increased reactive oxygen species metabolic process] which results in increased abundance of Reactive Oxygen Species], in HaCaT Cells (PMID 38865859)
- Niacinamide inhibits the reaction [the compound inhibits the reaction [[oxophenylarsine results in increased reactive oxygen species metabolic process] which results in increased abundance of Reactive Oxygen Species]], in HaCaT Cells (PMID 38865859)
- 2-(4-morpholinyl)-8-phenyl-4H-1-benzopyran-4-one inhibits the reaction [the compound inhibits the reaction [oxophenylarsine affects regulation of mitochondrial membrane potential]], in HaCaT Cells, Mitochondria (PMID 38865859)
- the compound affects regulation of mitochondrial membrane potential, in THP-1 Cells, Mitochondria (PMID 36446982)
- the compound affects the reaction [Rotenone affects regulation of mitochondrial membrane potential], in THP-1 Cells, Mitochondria (PMID 36446982)
- the compound inhibits the reaction [oxophenylarsine affects regulation of mitochondrial membrane potential], in HaCaT Cells, Mitochondria (PMID 38865859)
- Niacinamide inhibits the reaction [the compound inhibits the reaction [oxophenylarsine affects regulation of mitochondrial membrane potential]], in HaCaT Cells, Mitochondria (PMID 38865859)
- the compound results in decreased viral DNA genome replication, in Hep G2 Cells (PMID 32687838)
- HNF1A protein promotes the reaction [the compound results in decreased viral DNA genome replication], in Hep G2 Cells (PMID 32687838)
- HNF4A protein promotes the reaction [the compound results in decreased viral DNA genome replication], in Hep G2 Cells (PMID 32687838)

Compound: baicalin (MeSH C038044)
